Organism: Homo sapiens
Cofactors: Zinc (II) ion
EC: 5.3.1.8

## Reactions catalysed
Mannose 6-phosphate <=> Fructose 6-phosphate
Mannose 6-phosphate <=> β-D-Fructose 6-phosphate

## Function
Involved in the synthesis of the GDP-mannose and dolichol-phosphate-mannose required for a number of critical mannosyl transfer reactions.

Enzyme or complex: Mannose-6-phosphate isomerase (MPI, UniProt P34949)